Selenocysteine lyase (SCLY, UniProt Q96I15)

Organism: Homo sapiens
Cofactors: Pyridoxal 5'-phosphate
EC: 4.4.1.16
Copies in the complex: 2

Function:
Catalyzes the decomposition of L-selenocysteine to L-alanine and elemental selenium (By similarity).

Reactions catalysed:
Selenocysteine => L-Alanine + Hydrogen selenide